Neurotoxicity of Anesthetics: Mechanisms and Meaning from Mouse Intervention Studies
Neurotoxicity of Anesthetics: Mechanisms and Meaning from Mouse Intervention Studies. Simon C Johnson, et al. Neurotoxicol Teratol. 2019 Jan-Feb;71:22-31. PMC6330122, F3

Growth and nutrient signaling pathways involve soluble signaling factors, membrane bound receptors at the cell surface, intracellular sensors, and intracellular kinases which mediate signal transduction and amplification. Growth and nutrient signaling pathways, such as the canonical PI3K/AKT/mTOR pathway, play critical roles in neuron survival, differentiation, metabolism, and cellular organization.

Automatic matches of the figure's words to Homo sapiens gene names (unchecked): INSR, EGFR, GSK3B, MTOR
Automatic matches of the figure's words to Mus musculus gene names (unchecked): Insr, Igf1r, Egfr, tor, Gsk3b, Mtor
